Olfr353 (MGI:MGI:3030187)
Organism: Mus musculus
Type: Gene Ontology causal activity model

Annotated activities:
- Or1n1b acts causally upstream of or within sensory perception of smell [sequence orthology: PMID 14611657]
- Or1n1b acts causally upstream of or within G protein-coupled receptor signaling pathway [sequence orthology: PMID 14611657]
- Or1n1b has olfactory receptor activity [sequence orthology: PMID 14611657]
Other statements:
- Or1n1b (located in membrane) [sequence orthology: PMID 14611657]